Organism: Homo sapiens
General function: Involved in signal transducer activity
Domains: G-alpha (PF00503)

Associated metabolites
Guanosine triphosphate; Guanosine diphosphate; Guanosine monophosphate

Gene Ontology
Function: guanyl nucleotide binding; purine nucleotide binding; signal transducer activity; molecular transducer activity; binding; nucleotide binding
Process: g-protein coupled receptor protein signaling pathway; cell surface receptor linked signaling pathway; signaling pathway; signaling; signal transduction; regulation of cellular process; regulation of biological process; biological regulation

Protein: Guanine nucleotide binding protein (G protein), q polypeptide (gene GNAQ, UniProt B1AM21, HMDBP11490, locus 9q21)